MAPK14 (mitogen-activated protein kinase 14)
Gallus gallus, PhosphoSitePlus kinase-substrate dataset

Notation: residue and position, then seven residues on each side, with modifiable residues in lower case

Substrates (1):
- E2F4 (E2F transcription factor 4): T263 STQPStPtPSSTQDH (in vivo, human kinase); T261 PSSTQPStPtPSSTQ (in vivo, human kinase)
